Curated chemical-gene interactions, Comparative Toxicogenomics Database (part 11 of 31)
Organism: Homo sapiens

- [INS protein co-treated with Dexamethasone co-treated with 1-Methyl-3-isobutylxanthine co-treated with the compound co-treated with bisphenol S] results in increased expression of FXN mRNA (PMID 28628672)
- [INS protein co-treated with Dexamethasone co-treated with 1-Methyl-3-isobutylxanthine co-treated with the compound co-treated with bisphenol A] results in decreased expression of FXYD5 mRNA (PMID 28628672)
- [INS protein co-treated with Dexamethasone co-treated with 1-Methyl-3-isobutylxanthine co-treated with the compound co-treated with bisphenol F] results in decreased expression of FYTTD1 mRNA (PMID 28628672)
- [INS protein co-treated with Dexamethasone co-treated with 1-Methyl-3-isobutylxanthine co-treated with the compound co-treated with bisphenol A] results in increased expression of FZD1 mRNA (PMID 28628672)
- [INS protein co-treated with Dexamethasone co-treated with 1-Methyl-3-isobutylxanthine co-treated with the compound co-treated with bisphenol F] results in increased expression of FZD1 mRNA (PMID 28628672)
- [INS protein co-treated with Dexamethasone co-treated with 1-Methyl-3-isobutylxanthine co-treated with the compound co-treated with bisphenol S] results in increased expression of FZD1 mRNA (PMID 28628672)
- [INS protein co-treated with Dexamethasone co-treated with 1-Methyl-3-isobutylxanthine co-treated with the compound co-treated with bisphenol A] results in increased expression of FZD2 mRNA (PMID 28628672)
- [INS protein co-treated with Dexamethasone co-treated with 1-Methyl-3-isobutylxanthine co-treated with the compound co-treated with bisphenol F] results in increased expression of FZD2 mRNA (PMID 28628672)
- [INS protein co-treated with Dexamethasone co-treated with 1-Methyl-3-isobutylxanthine co-treated with the compound co-treated with bisphenol S] results in decreased expression of FZD2 mRNA (PMID 28628672)
- [INS protein co-treated with Dexamethasone co-treated with 1-Methyl-3-isobutylxanthine co-treated with the compound] results in increased expression of FZD4 mRNA (PMID 28628672)
- [INS protein co-treated with Dexamethasone co-treated with 1-Methyl-3-isobutylxanthine co-treated with the compound co-treated with bisphenol A] results in increased expression of FZD5 mRNA (PMID 28628672)
- [INS protein co-treated with Dexamethasone co-treated with 1-Methyl-3-isobutylxanthine co-treated with the compound co-treated with bisphenol A] results in increased expression of FZD7 mRNA (PMID 28628672)
- [INS protein co-treated with Dexamethasone co-treated with 1-Methyl-3-isobutylxanthine co-treated with the compound co-treated with bisphenol A] results in decreased expression of FZD9 mRNA (PMID 28628672)
- [INS protein co-treated with Dexamethasone co-treated with 1-Methyl-3-isobutylxanthine co-treated with the compound] results in increased expression of G0S2 mRNA (PMID 28628672)
- [INS protein co-treated with Dexamethasone co-treated with 1-Methyl-3-isobutylxanthine co-treated with the compound co-treated with bisphenol S] results in increased expression of GABARAP mRNA (PMID 28628672)
- [INS protein co-treated with Dexamethasone co-treated with 1-Methyl-3-isobutylxanthine co-treated with the compound co-treated with bisphenol S] results in decreased expression of GABRE mRNA (PMID 28628672)
- [INS protein co-treated with Dexamethasone co-treated with 1-Methyl-3-isobutylxanthine co-treated with the compound co-treated with bisphenol F] results in decreased expression of GAK mRNA (PMID 28628672)
- [INS protein co-treated with Dexamethasone co-treated with 1-Methyl-3-isobutylxanthine co-treated with the compound co-treated with bisphenol S] results in decreased expression of GAK mRNA (PMID 28628672)
- [INS protein co-treated with Dexamethasone co-treated with 1-Methyl-3-isobutylxanthine co-treated with the compound co-treated with bisphenol F] results in decreased expression of GALNT11 mRNA (PMID 28628672)
- [INS protein co-treated with Dexamethasone co-treated with 1-Methyl-3-isobutylxanthine co-treated with the compound co-treated with bisphenol F] results in increased expression of GALNT12 mRNA (PMID 28628672)
- [INS protein co-treated with Dexamethasone co-treated with 1-Methyl-3-isobutylxanthine co-treated with the compound] results in increased expression of GALNT15 mRNA (PMID 28628672)
- [INS protein co-treated with Dexamethasone co-treated with 1-Methyl-3-isobutylxanthine co-treated with the compound co-treated with bisphenol F] results in decreased expression of GALNT16 mRNA (PMID 28628672)
- [INS protein co-treated with Dexamethasone co-treated with 1-Methyl-3-isobutylxanthine co-treated with the compound co-treated with bisphenol A] results in decreased expression of GAPDH mRNA (PMID 28628672)
- [INS protein co-treated with Dexamethasone co-treated with 1-Methyl-3-isobutylxanthine co-treated with the compound co-treated with bisphenol F] results in decreased expression of GAPDH mRNA (PMID 28628672)
- [INS protein co-treated with Dexamethasone co-treated with 1-Methyl-3-isobutylxanthine co-treated with the compound co-treated with bisphenol F] results in decreased expression of GART mRNA (PMID 28628672)
- [INS protein co-treated with Dexamethasone co-treated with 1-Methyl-3-isobutylxanthine co-treated with the compound co-treated with bisphenol F] affects the expression of GAS6 mRNA (PMID 28628672)
- [INS protein co-treated with Dexamethasone co-treated with 1-Methyl-3-isobutylxanthine co-treated with the compound co-treated with bisphenol F] results in decreased expression of GBA2 mRNA (PMID 28628672)
- [INS protein co-treated with Dexamethasone co-treated with 1-Methyl-3-isobutylxanthine co-treated with the compound co-treated with bisphenol A] results in increased expression of GBP6 mRNA (PMID 28628672)
- [INS protein co-treated with Dexamethasone co-treated with 1-Methyl-3-isobutylxanthine co-treated with the compound co-treated with bisphenol F] results in increased expression of GBP6 mRNA (PMID 28628672)
- 2-(2-amino-3-methoxyphenyl)-4H-1-benzopyran-4-one inhibits the reaction [the compound results in increased expression of GCLC mRNA] (PMID 11909699)
- Acetylcysteine inhibits the reaction [the compound results in increased expression of GCLC mRNA] (PMID 11909699)
- KEAP1 protein inhibits the reaction [the compound results in increased expression of GCLC mRNA] (PMID 11909699)
- [INS protein co-treated with Dexamethasone co-treated with 1-Methyl-3-isobutylxanthine co-treated with the compound co-treated with bisphenol A] results in increased expression of GCOM1 mRNA (PMID 28628672)
- [INS protein co-treated with Dexamethasone co-treated with 1-Methyl-3-isobutylxanthine co-treated with the compound co-treated with bisphenol F] results in increased expression of GCOM1 mRNA (PMID 28628672)
- GDF15 protein results in decreased susceptibility to the compound (PMID 22615612)
- [INS protein co-treated with Dexamethasone co-treated with 1-Methyl-3-isobutylxanthine co-treated with the compound co-treated with bisphenol S] results in increased expression of GDF15 mRNA (PMID 28628672)
- [INS protein co-treated with Dexamethasone co-treated with 1-Methyl-3-isobutylxanthine co-treated with the compound] results in decreased expression of GDF15 mRNA (PMID 28628672)
- [INS protein co-treated with Dexamethasone co-treated with 1-Methyl-3-isobutylxanthine co-treated with the compound co-treated with bisphenol A] results in increased expression of GEM mRNA (PMID 28628672)
- [INS protein co-treated with Dexamethasone co-treated with 1-Methyl-3-isobutylxanthine co-treated with the compound co-treated with bisphenol F] results in increased expression of GEM mRNA (PMID 28628672)
- [INS protein co-treated with Dexamethasone co-treated with 1-Methyl-3-isobutylxanthine co-treated with the compound co-treated with bisphenol S] results in increased expression of GEM mRNA (PMID 28628672)
- [INS protein co-treated with Dexamethasone co-treated with 1-Methyl-3-isobutylxanthine co-treated with the compound co-treated with bisphenol F] results in decreased expression of GEMIN5 mRNA (PMID 28628672)
- [INS protein co-treated with Dexamethasone co-treated with 1-Methyl-3-isobutylxanthine co-treated with the compound co-treated with bisphenol S] results in decreased expression of GEMIN5 mRNA (PMID 28628672)
- [INS protein co-treated with Dexamethasone co-treated with 1-Methyl-3-isobutylxanthine co-treated with the compound co-treated with bisphenol A] results in increased expression of GEMIN8 mRNA (PMID 28628672)
- [INS protein co-treated with Dexamethasone co-treated with 1-Methyl-3-isobutylxanthine co-treated with the compound co-treated with bisphenol S] results in increased expression of GEMIN8 mRNA (PMID 28628672)
- [INS protein co-treated with Dexamethasone co-treated with 1-Methyl-3-isobutylxanthine co-treated with the compound co-treated with bisphenol A] results in increased expression of GET1 mRNA (PMID 28628672)
- [INS protein co-treated with Dexamethasone co-treated with 1-Methyl-3-isobutylxanthine co-treated with the compound co-treated with bisphenol F] results in decreased expression of GFOD1 mRNA (PMID 28628672)
- [INS protein co-treated with Dexamethasone co-treated with 1-Methyl-3-isobutylxanthine co-treated with the compound co-treated with bisphenol F] results in decreased expression of GFPT2 mRNA (PMID 28628672)
- [INS protein co-treated with Dexamethasone co-treated with 1-Methyl-3-isobutylxanthine co-treated with the compound co-treated with bisphenol S] results in decreased expression of GFPT2 mRNA (PMID 28628672)
- [INS protein co-treated with Dexamethasone co-treated with 1-Methyl-3-isobutylxanthine co-treated with the compound co-treated with bisphenol S] results in decreased expression of GGA1 mRNA (PMID 28628672)
- [INS protein co-treated with Dexamethasone co-treated with 1-Methyl-3-isobutylxanthine co-treated with the compound co-treated with bisphenol F] results in decreased expression of GGACT mRNA (PMID 28628672)
- [INS protein co-treated with Dexamethasone co-treated with 1-Methyl-3-isobutylxanthine co-treated with the compound co-treated with bisphenol A] results in increased expression of GGT7 mRNA (PMID 28628672)
- [INS protein co-treated with Dexamethasone co-treated with 1-Methyl-3-isobutylxanthine co-treated with the compound co-treated with bisphenol S] results in decreased expression of GGT7 mRNA (PMID 28628672)
- [INS protein co-treated with Dexamethasone co-treated with 1-Methyl-3-isobutylxanthine co-treated with the compound co-treated with bisphenol A] results in increased expression of GHDC mRNA (PMID 28628672)
- [INS protein co-treated with Dexamethasone co-treated with 1-Methyl-3-isobutylxanthine co-treated with the compound co-treated with bisphenol F] results in increased expression of GHDC mRNA (PMID 28628672)
- [INS protein co-treated with Dexamethasone co-treated with 1-Methyl-3-isobutylxanthine co-treated with the compound co-treated with bisphenol S] results in increased expression of GHDC mRNA (PMID 28628672)
- [INS protein co-treated with Dexamethasone co-treated with 1-Methyl-3-isobutylxanthine co-treated with the compound] results in increased expression of GHR mRNA (PMID 28628672)
- [INS protein co-treated with Dexamethasone co-treated with 1-Methyl-3-isobutylxanthine co-treated with the compound co-treated with bisphenol A] results in decreased expression of GINS2 mRNA (PMID 28628672)
- [INS protein co-treated with Dexamethasone co-treated with 1-Methyl-3-isobutylxanthine co-treated with the compound co-treated with bisphenol S] results in increased expression of GK mRNA (PMID 28628672)
- [INS protein co-treated with Dexamethasone co-treated with 1-Methyl-3-isobutylxanthine co-treated with the compound co-treated with bisphenol S] results in increased expression of GKAP1 mRNA (PMID 28628672)
- [INS protein co-treated with Dexamethasone co-treated with 1-Methyl-3-isobutylxanthine co-treated with the compound co-treated with bisphenol A] results in increased expression of GLIPR1L2 mRNA (PMID 28628672)
- [INS protein co-treated with Dexamethasone co-treated with 1-Methyl-3-isobutylxanthine co-treated with the compound co-treated with bisphenol F] results in increased expression of GLIPR1L2 mRNA (PMID 28628672)
- [INS protein co-treated with Dexamethasone co-treated with 1-Methyl-3-isobutylxanthine co-treated with the compound co-treated with bisphenol S] results in increased expression of GLOD4 mRNA (PMID 28628672)
- [INS protein co-treated with Dexamethasone co-treated with 1-Methyl-3-isobutylxanthine co-treated with the compound co-treated with bisphenol A] results in increased expression of GLP2R mRNA (PMID 28628672)
- [INS protein co-treated with Dexamethasone co-treated with 1-Methyl-3-isobutylxanthine co-treated with the compound co-treated with bisphenol A] results in decreased expression of GLRXP3 mRNA (PMID 28628672)
- [INS protein co-treated with Dexamethasone co-treated with 1-Methyl-3-isobutylxanthine co-treated with the compound] results in increased expression of GLUL mRNA (PMID 28628672)
- [INS protein co-treated with Dexamethasone co-treated with 1-Methyl-3-isobutylxanthine co-treated with the compound co-treated with bisphenol S] results in decreased expression of GMPPB mRNA (PMID 28628672)
- [INS protein co-treated with Dexamethasone co-treated with 1-Methyl-3-isobutylxanthine co-treated with the compound co-treated with bisphenol A] results in increased expression of GMPR2 mRNA (PMID 28628672)
- [INS protein co-treated with Dexamethasone co-treated with 1-Methyl-3-isobutylxanthine co-treated with the compound co-treated with bisphenol F] results in decreased expression of GNA12 mRNA (PMID 28628672)
- [INS protein co-treated with Dexamethasone co-treated with 1-Methyl-3-isobutylxanthine co-treated with the compound co-treated with bisphenol S] results in decreased expression of GNB1L mRNA (PMID 28628672)
- [INS protein co-treated with Dexamethasone co-treated with 1-Methyl-3-isobutylxanthine co-treated with the compound co-treated with bisphenol A] results in decreased expression of GNG11 mRNA (PMID 28628672)
- [INS protein co-treated with Dexamethasone co-treated with 1-Methyl-3-isobutylxanthine co-treated with the compound co-treated with bisphenol S] results in increased expression of GNG5 mRNA (PMID 28628672)
- [INS protein co-treated with Dexamethasone co-treated with 1-Methyl-3-isobutylxanthine co-treated with the compound co-treated with bisphenol F] results in increased expression of GNL3L mRNA (PMID 28628672)
- [INS protein co-treated with Dexamethasone co-treated with 1-Methyl-3-isobutylxanthine co-treated with the compound co-treated with bisphenol S] results in decreased expression of GNL3L mRNA (PMID 28628672)
- [INS protein co-treated with Dexamethasone co-treated with 1-Methyl-3-isobutylxanthine co-treated with the compound co-treated with bisphenol F] results in decreased expression of GNPDA1 mRNA (PMID 28628672)
- [INS protein co-treated with Dexamethasone co-treated with 1-Methyl-3-isobutylxanthine co-treated with the compound co-treated with bisphenol F] results in increased expression of GNPTAB mRNA (PMID 28628672)
- [INS protein co-treated with Dexamethasone co-treated with 1-Methyl-3-isobutylxanthine co-treated with the compound co-treated with bisphenol S] results in decreased expression of GOLGA2P2Y mRNA (PMID 28628672)
- [INS protein co-treated with Dexamethasone co-treated with 1-Methyl-3-isobutylxanthine co-treated with the compound co-treated with bisphenol F] results in decreased expression of GOLGA2P5 mRNA (PMID 28628672)
- [INS protein co-treated with Dexamethasone co-treated with 1-Methyl-3-isobutylxanthine co-treated with the compound co-treated with bisphenol S] results in decreased expression of GOLGA2P5 mRNA (PMID 28628672)
- [INS protein co-treated with Dexamethasone co-treated with 1-Methyl-3-isobutylxanthine co-treated with the compound co-treated with bisphenol A] results in decreased expression of GOLGA6L5P mRNA (PMID 28628672)
- [INS protein co-treated with Dexamethasone co-treated with 1-Methyl-3-isobutylxanthine co-treated with the compound co-treated with bisphenol F] results in decreased expression of GOLGA6L5P mRNA (PMID 28628672)
- [INS protein co-treated with Dexamethasone co-treated with 1-Methyl-3-isobutylxanthine co-treated with the compound co-treated with bisphenol S] results in decreased expression of GOLGA6L5P mRNA (PMID 28628672)
- [INS protein co-treated with Dexamethasone co-treated with 1-Methyl-3-isobutylxanthine co-treated with the compound co-treated with bisphenol A] results in decreased expression of GOLGA6L9 mRNA (PMID 28628672)
- [INS protein co-treated with Dexamethasone co-treated with 1-Methyl-3-isobutylxanthine co-treated with the compound co-treated with bisphenol F] results in decreased expression of GOLGA6L9 mRNA (PMID 28628672)
- [INS protein co-treated with Dexamethasone co-treated with 1-Methyl-3-isobutylxanthine co-treated with the compound co-treated with bisphenol S] results in decreased expression of GOLGA6L9 mRNA (PMID 28628672)
- [INS protein co-treated with Dexamethasone co-treated with 1-Methyl-3-isobutylxanthine co-treated with the compound co-treated with bisphenol A] results in increased expression of GOLGA7 mRNA (PMID 28628672)
- [INS protein co-treated with Dexamethasone co-treated with 1-Methyl-3-isobutylxanthine co-treated with the compound co-treated with bisphenol A] results in decreased expression of GOLGA8A mRNA (PMID 28628672)
- [INS protein co-treated with Dexamethasone co-treated with 1-Methyl-3-isobutylxanthine co-treated with the compound co-treated with bisphenol F] results in decreased expression of GOLGA8A mRNA (PMID 28628672)
- [INS protein co-treated with Dexamethasone co-treated with 1-Methyl-3-isobutylxanthine co-treated with the compound co-treated with bisphenol S] results in decreased expression of GOLGA8EP mRNA (PMID 28628672)
- [INS protein co-treated with Dexamethasone co-treated with 1-Methyl-3-isobutylxanthine co-treated with the compound co-treated with bisphenol S] results in decreased expression of GOLGA8IP mRNA (PMID 28628672)
- [INS protein co-treated with Dexamethasone co-treated with 1-Methyl-3-isobutylxanthine co-treated with the compound co-treated with bisphenol F] results in increased expression of GOLIM4 mRNA (PMID 28628672)
- [INS protein co-treated with Dexamethasone co-treated with 1-Methyl-3-isobutylxanthine co-treated with the compound co-treated with bisphenol F] results in decreased expression of GOLM1 mRNA (PMID 28628672)
- [INS protein co-treated with Dexamethasone co-treated with 1-Methyl-3-isobutylxanthine co-treated with the compound co-treated with bisphenol F] results in increased expression of GOLPH3L mRNA (PMID 28628672)
- [INS protein co-treated with Dexamethasone co-treated with 1-Methyl-3-isobutylxanthine co-treated with the compound co-treated with bisphenol F] results in decreased expression of GORASP1 mRNA (PMID 28628672)
- [INS protein co-treated with Dexamethasone co-treated with 1-Methyl-3-isobutylxanthine co-treated with the compound co-treated with bisphenol A] results in decreased expression of GOT1 mRNA (PMID 28628672)
- [INS protein co-treated with Dexamethasone co-treated with 1-Methyl-3-isobutylxanthine co-treated with the compound co-treated with bisphenol A] results in decreased expression of GPALPP1 mRNA (PMID 28628672)
- [INS protein co-treated with Dexamethasone co-treated with 1-Methyl-3-isobutylxanthine co-treated with the compound co-treated with bisphenol S] results in decreased expression of GPALPP1 mRNA (PMID 28628672)
- [INS protein co-treated with Dexamethasone co-treated with 1-Methyl-3-isobutylxanthine co-treated with the compound] results in increased expression of GPAM mRNA (PMID 28628672)
- [INS protein co-treated with Dexamethasone co-treated with 1-Methyl-3-isobutylxanthine co-treated with the compound co-treated with bisphenol F] results in increased expression of GPAT4 mRNA (PMID 28628672)
- [INS protein co-treated with Dexamethasone co-treated with 1-Methyl-3-isobutylxanthine co-treated with the compound co-treated with bisphenol F] affects the expression of GPATCH11 mRNA (PMID 28628672)
- [INS protein co-treated with Dexamethasone co-treated with 1-Methyl-3-isobutylxanthine co-treated with the compound co-treated with bisphenol S] results in decreased expression of GPATCH11 mRNA (PMID 28628672)
- [INS protein co-treated with Dexamethasone co-treated with 1-Methyl-3-isobutylxanthine co-treated with the compound co-treated with bisphenol S] results in increased expression of GPATCH8 mRNA (PMID 28628672)
- [INS protein co-treated with Dexamethasone co-treated with 1-Methyl-3-isobutylxanthine co-treated with the compound co-treated with bisphenol A] results in increased expression of GPBAR1 mRNA (PMID 28628672)
- [INS protein co-treated with Dexamethasone co-treated with 1-Methyl-3-isobutylxanthine co-treated with the compound co-treated with bisphenol F] results in increased expression of GPBAR1 mRNA (PMID 28628672)
- [INS protein co-treated with Dexamethasone co-treated with 1-Methyl-3-isobutylxanthine co-treated with the compound] results in increased expression of GPBAR1 mRNA (PMID 28628672)
- [INS protein co-treated with Dexamethasone co-treated with 1-Methyl-3-isobutylxanthine co-treated with the compound co-treated with bisphenol A] results in decreased expression of GPCPD1 mRNA (PMID 28628672)
- [INS protein co-treated with Dexamethasone co-treated with 1-Methyl-3-isobutylxanthine co-treated with the compound] results in increased expression of GPD1 mRNA (PMID 28628672)
- [INS protein co-treated with Dexamethasone co-treated with 1-Methyl-3-isobutylxanthine co-treated with the compound co-treated with bisphenol A] results in increased expression of GPD1L mRNA (PMID 28628672)
- [INS protein co-treated with Dexamethasone co-treated with 1-Methyl-3-isobutylxanthine co-treated with the compound co-treated with bisphenol F] results in increased expression of GPD1L mRNA (PMID 28628672)
- [INS protein co-treated with Dexamethasone co-treated with 1-Methyl-3-isobutylxanthine co-treated with the compound] results in increased expression of GPM6B mRNA (PMID 28628672)
- [INS protein co-treated with Dexamethasone co-treated with 1-Methyl-3-isobutylxanthine co-treated with the compound co-treated with bisphenol S] results in increased expression of GPNMB mRNA (PMID 28628672)
- [INS protein co-treated with Dexamethasone co-treated with 1-Methyl-3-isobutylxanthine co-treated with the compound co-treated with bisphenol F] results in increased expression of GPR108 mRNA (PMID 28628672)
- [INS protein co-treated with Dexamethasone co-treated with 1-Methyl-3-isobutylxanthine co-treated with the compound co-treated with bisphenol A] results in decreased expression of GPR135 mRNA (PMID 28628672)
- [INS protein co-treated with Dexamethasone co-treated with 1-Methyl-3-isobutylxanthine co-treated with the compound co-treated with bisphenol F] results in decreased expression of GPR135 mRNA (PMID 28628672)
- [INS protein co-treated with Dexamethasone co-treated with 1-Methyl-3-isobutylxanthine co-treated with the compound co-treated with bisphenol S] results in decreased expression of GPR135 mRNA (PMID 28628672)
- [INS protein co-treated with Dexamethasone co-treated with 1-Methyl-3-isobutylxanthine co-treated with the compound co-treated with bisphenol A] results in increased expression of GPR155 mRNA (PMID 28628672)
- [INS protein co-treated with Dexamethasone co-treated with 1-Methyl-3-isobutylxanthine co-treated with the compound co-treated with bisphenol A] results in decreased expression of GPR32 mRNA (PMID 28628672)
- [INS protein co-treated with Dexamethasone co-treated with 1-Methyl-3-isobutylxanthine co-treated with the compound co-treated with bisphenol A] results in increased expression of GPRC5D mRNA (PMID 28628672)
- [INS protein co-treated with Dexamethasone co-treated with 1-Methyl-3-isobutylxanthine co-treated with the compound co-treated with bisphenol A] results in increased expression of GPX3 mRNA (PMID 28628672)
- [INS protein co-treated with Dexamethasone co-treated with 1-Methyl-3-isobutylxanthine co-treated with the compound co-treated with bisphenol F] results in increased expression of GPX3 mRNA (PMID 28628672)
- [INS protein co-treated with Dexamethasone co-treated with 1-Methyl-3-isobutylxanthine co-treated with the compound] results in increased expression of GPX3 mRNA (PMID 28628672)
- [INS protein co-treated with Dexamethasone co-treated with 1-Methyl-3-isobutylxanthine co-treated with the compound co-treated with bisphenol F] results in increased expression of GRAMD2B mRNA (PMID 28628672)
- [INS protein co-treated with Dexamethasone co-treated with 1-Methyl-3-isobutylxanthine co-treated with the compound co-treated with bisphenol A] results in increased expression of GRB14 mRNA (PMID 28628672)
- [INS protein co-treated with Dexamethasone co-treated with 1-Methyl-3-isobutylxanthine co-treated with the compound] results in decreased expression of GREM1 mRNA (PMID 28628672)
- [INS protein co-treated with Dexamethasone co-treated with 1-Methyl-3-isobutylxanthine co-treated with the compound] results in decreased expression of GREM2 mRNA (PMID 28628672)
- [INS protein co-treated with Dexamethasone co-treated with 1-Methyl-3-isobutylxanthine co-treated with the compound co-treated with bisphenol F] results in increased expression of GRINA mRNA (PMID 28628672)
- [INS protein co-treated with Dexamethasone co-treated with 1-Methyl-3-isobutylxanthine co-treated with the compound co-treated with bisphenol A] results in decreased expression of GRIPAP1 mRNA (PMID 28628672)
- [INS protein co-treated with Dexamethasone co-treated with 1-Methyl-3-isobutylxanthine co-treated with the compound co-treated with bisphenol A] results in increased expression of GRK5 mRNA (PMID 28628672)
- [INS protein co-treated with Dexamethasone co-treated with 1-Methyl-3-isobutylxanthine co-treated with the compound co-treated with bisphenol F] results in increased expression of GRK5 mRNA (PMID 28628672)
- [INS protein co-treated with Dexamethasone co-treated with 1-Methyl-3-isobutylxanthine co-treated with the compound co-treated with bisphenol S] results in increased expression of GRK5 mRNA (PMID 28628672)
- [INS protein co-treated with Dexamethasone co-treated with 1-Methyl-3-isobutylxanthine co-treated with the compound co-treated with bisphenol F] results in increased expression of GSK3A mRNA (PMID 28628672)
- [INS protein co-treated with Dexamethasone co-treated with 1-Methyl-3-isobutylxanthine co-treated with the compound co-treated with bisphenol A] results in increased expression of GSN mRNA (PMID 28628672)
- [INS protein co-treated with Dexamethasone co-treated with 1-Methyl-3-isobutylxanthine co-treated with the compound co-treated with bisphenol F] results in decreased expression of GSPT1 mRNA (PMID 28628672)
- [INS protein co-treated with Dexamethasone co-treated with 1-Methyl-3-isobutylxanthine co-treated with the compound co-treated with bisphenol F] results in increased expression of GSR mRNA (PMID 28628672)
- [INS protein co-treated with Dexamethasone co-treated with 1-Methyl-3-isobutylxanthine co-treated with the compound co-treated with bisphenol F] results in decreased expression of GSTA2 mRNA (PMID 28628672)
- [INS protein co-treated with Dexamethasone co-treated with 1-Methyl-3-isobutylxanthine co-treated with the compound co-treated with bisphenol F] results in increased expression of GSTM3 mRNA (PMID 28628672)
- [INS protein co-treated with Dexamethasone co-treated with 1-Methyl-3-isobutylxanthine co-treated with the compound co-treated with bisphenol A] results in decreased expression of GSTO1 mRNA (PMID 28628672)
- [INS protein co-treated with Dexamethasone co-treated with 1-Methyl-3-isobutylxanthine co-treated with the compound co-treated with bisphenol A] results in increased expression of GTF2A1 mRNA (PMID 28628672)
- [INS protein co-treated with Dexamethasone co-treated with 1-Methyl-3-isobutylxanthine co-treated with the compound co-treated with bisphenol F] results in increased expression of GTF2E1 mRNA (PMID 28628672)
- [INS protein co-treated with Dexamethasone co-treated with 1-Methyl-3-isobutylxanthine co-treated with the compound co-treated with bisphenol A] results in increased expression of GTF2H4 mRNA (PMID 28628672)
- [INS protein co-treated with Dexamethasone co-treated with 1-Methyl-3-isobutylxanthine co-treated with the compound co-treated with bisphenol A] results in increased expression of GTF2IRD2 mRNA (PMID 28628672)
- [INS protein co-treated with Dexamethasone co-treated with 1-Methyl-3-isobutylxanthine co-treated with the compound co-treated with bisphenol F] results in increased expression of GTF2IRD2 mRNA (PMID 28628672)
- [INS protein co-treated with Dexamethasone co-treated with 1-Methyl-3-isobutylxanthine co-treated with the compound co-treated with bisphenol A] results in decreased expression of GTSE1 mRNA (PMID 28628672)
- [INS protein co-treated with Dexamethasone co-treated with 1-Methyl-3-isobutylxanthine co-treated with the compound co-treated with bisphenol A] results in increased expression of GUCA2B mRNA (PMID 28628672)
- [INS protein co-treated with Dexamethasone co-treated with 1-Methyl-3-isobutylxanthine co-treated with the compound co-treated with bisphenol S] results in increased expression of GUCA2B mRNA (PMID 28628672)
- [INS protein co-treated with Dexamethasone co-treated with 1-Methyl-3-isobutylxanthine co-treated with the compound co-treated with bisphenol A] results in increased expression of GUCD1 mRNA (PMID 28628672)
- [INS protein co-treated with Dexamethasone co-treated with 1-Methyl-3-isobutylxanthine co-treated with the compound co-treated with bisphenol F] results in increased expression of GUCD1 mRNA (PMID 28628672)

Compound: Indomethacin (MeSH D007213)
